LPS lipid A biosynthesis in Shewanella woodyi (strain ATCC 51908 / MS32)

Class: Bacterial outer membrane biogenesis

Member: Bifunctional protein GlmU, gene glmU (Swoo_4895), UniProt B1KQ31, EC 2.7.7.23, 2.3.1.157
  alpha-D-glucosamine 1-phosphate + acetyl-CoA = N-acetyl-alpha-D-glucosamine 1-phosphate + CoA + H(+) [RHEA:13725]
  N-acetyl-alpha-D-glucosamine 1-phosphate + UTP + H(+) = UDP-N-acetyl-alpha-D-glucosamine + diphosphate [RHEA:13509]
  Cofactors: Mg(2+)
  Location: Cytoplasm
  Function: Catalyzes the last two sequential reactions in the de novo biosynthetic pathway for UDP-N-acetylglucosamine (UDP-GlcNAc). The C-terminal domain catalyzes the transfer of acetyl group from acetyl coenzyme A to glucosamine-1-phosphate (GlcN-1-P) to produce N-acetylglucosamine-1-phosphate (GlcNAc-1-P), which is converted into UDP-GlcNAc by the transfer of uridine 5-monophosphate (from uridine 5-triphosphate), a reaction catalyzed by the N-terminal domain.
  Evidence for the pathway: by sequence model
Member: Lipid-A-disaccharide synthase, gene lpxB (Swoo_3268), UniProt B1KNT0, EC 2.4.1.182
  a lipid X + a UDP-2-N,3-O-bis[(3R)-3-hydroxyacyl]-alpha-D-glucosamine = a lipid A disaccharide + UDP + H(+) [RHEA:67828]
  Evidence for the pathway: by sequence model
